methylthiolincosamide (cpd24080) in ModelSEED biochemistry

formula C9H20NO5S, charge 1, mass 253.0; SMILES CS[C@H]1O[C@H]([C@H]([NH3+])[C@@H](C)O)[C@H](O)[C@H](O)[C@H]1O; InChIKey AEEIMWYSDWZKAT-HJTGYUAHSA-O

Synonyms: (methylsulfanyl)lincosamide

MetaCyc CPD-13896

Consumed in:
- 4-propyl-L-proline + methylthiolincosamide <=> H2O + N-demethyllincomycin (rxn23200)
- methylthiolincosamide => GDP-D-alpha-D-octose (rxn46527)